Protein modification (part 2 of 2)

Organism: Bacillus subtilis 168
Source: SubtiWiki functional category

Genes and their functions (part 2 of 2):
- spoIIAB (BSU_23460): control of sigF activity; phosphorylation and inactivation of spoIIAA
   product: anti-sigma factor, protein serine kinase
   reaction: phosphorylation of spoIIAA; negative regulator (by binding) of sigF; ATP + L-seryl-[protein] => ADP + H+ + O-phospho-L-seryl-[protein] (according to UniProt); ATP + L-threonyl-[protein] => ADP + H+ + O-phospho-L-threonyl-[protein] (according to UniProt)
- tkmA (BSU_36260): control of protein tyrosine phosphorylation
   product: modulator of ptkA activity
   reaction: transmembrane activation of ptkA protein tyrosine kinase activity
   localization: cell membrane (according to UniProt)
- tsaE (BSU_05910): control of tRNA modification
   product: protein kinase involved in tRNA modification
   reaction: biosynthesis of the threonylcarbamoyladenosine (t6A) residue at position 37 of ANN-decoding tRNAs using L-threonylcarbamoyl-AMP (tsaB-tsaD-tsaE) [PMID 23072323, 21183954]; autophosphorylation on Ser-60, Thr-55, Thr-62, and Thr-64 [PMID 28890133]; phosphorylation of tsaD [PMID 28890133]
   cofactors: Mg2+ [PMID 28890133]
   kinetics: K(M) for ATP: 60 myM, V(max) 10 nmol/min  [PMID 19246765]
   modification: autophosphorylation on Ser-60, Thr-55, Thr-62, and Thr-64 [PMID 28890133]
   localization: cytoplasm with the exception of the nucleoid region  [PMID 19246765]
- walK (BSU_40400): control of cell wall metabolism
   product: two-component sensor kinase
   EC: 2.7.13.3
   reaction: autophosphorylation, phosphorylation of walR; ATP + protein L-histidine => ADP + protein N-phospho-L-histidine (according to UniProt)
   effectors: activity is modulated in response to changes in D,L-endopeptidase activity (via the extracellular PAS domain) [PMID 31808740]
   modification: autophosphorylation on a His residue
   localization: cell membrane [PMID 21219466]; part of the division septum in growing cells, interacts with the divisome [PMID 18573169]
   essential: yes
- yabT (BSU_00660): control of DNA integrity during spore development
   product: Ser/Thr kinase
   reaction: phosphorylation of recA on Ser-2 [PMID 23634894]; phosphorylation of EF-Tu on Thr-63 during sporulation [PMID 26056311]; phosphorylation of yabA on Thr-71 [PMID 29619013]; ATP + L-seryl-[protein] => ADP + H+ + O-phospho-L-seryl-[protein] (according to UniProt); ATP + L-threonyl-[protein] => ADP + H+ + O-phospho-L-threonyl-[protein] (according to UniProt)
   effectors: autophosphorylation is stimulated by non-specific binding to DNA [PMID 23634894]
   localization: colocalizes strongly with the septal membrane separating the mother cells from the forespore [PMID 23634894]
- ybdK (BSU_02010): unknown
   product: two-component sensor kinase
   reaction: autophosphorylation, phosphorylation of ybdJ; ATP + protein L-histidine => ADP + protein N-phospho-L-histidine (according to UniProt)
   modification: autophosphorylation on a His residue
   localization: cell membrane (according to UniProt)
- ycbM (BSU_02560): unknown
   product: two-component sensor kinase
   reaction: autophosphorylation, phosphorylation of ycbL (putative); ATP + protein L-histidine => ADP + protein N-phospho-L-histidine
   modification: autophosphorylation on a His residue
   localization: cell membrane (according to UniProt)
- yclK (BSU_03760): unknown
   product: two-component sensor kinase
   reaction: autophosphorylation, phosphorylation of yclJ; ATP + protein L-histidine => ADP + protein N-phospho-L-histidine (according to UniProt)
   modification: autophosphorylation on a His residue
   localization: cell membrane (according to UniProt)
- ydfH (BSU_05410): control of ydfJ expression
   product: two-component sensor kinase (NarL family)
   reaction: autophosphorylation, phosphorylation of ydfI; ATP + protein L-histidine => ADP + protein N-phospho-L-histidine (according to UniProt)
   modification: autophosphorylation on a His residue
   localization: cell membrane (according to UniProt)
- yhcY (BSU_09320): unknown
   product: two-component sensor kinase
   reaction: autophosphorylation, phosphorylation of yhcZ in a Asp residue; ATP + protein L-histidine => ADP + protein N-phospho-L-histidine (according to UniProt)
   modification: autophosphorylation on a His residue
   localization: cytoplasm (Homogeneous) [PMID 16479537]
- ykoH (BSU_13260): unknown
   product: two-component sensor kinase
   reaction: autophosphorylation, phosphorylation of ykoG; ATP + protein L-histidine => ADP + protein N-phospho-L-histidine (according to UniProt)
   modification: autophosphorylation on a His residue
   localization: cell membrane (according to UniProt)
- yrkQ (BSU_26420): unknown
   product: two-component sensor kinase
   reaction: autophosphorylation, phosphorylation of yrkP; ATP + protein L-histidine => ADP + protein N-phospho-L-histidine (according to UniProt)
   modification: autophosphorylation on a His residue
   localization: cell membrane (according to UniProt)
- yvfT (BSU_34070): unknown
   product: two-component sensor kinase
   reaction: autophosphorylation, phosphorylation of yvfU [PMID 33324680]; ATP + protein L-histidine => ADP + protein N-phospho-L-histidine (according to UniProt)
   modification: autophosphorylation on a His residue [PMID 33324680]
   localization: cell membrane (according to UniProt)
- yvrG (BSU_33210): regulation cell surface maintenance
   product: two-component sensor histidine kinase
   reaction: autophosphorylation, phosphorylation of the yvrHb response regulator [PMID 16306698]; ATP + protein L-histidine => ADP + protein N-phospho-L-histidine (according to UniProt)
   modification: autophosphorylation on a His residue
   localization: cell membrane (according to UniProt)
- ywpD (BSU_36350): unknown
   product: two-component orphan sensor kinase
- yxdK (BSU_39650): resistance against toxic peptides
   product: two-component sensor kinase
   reaction: autophosphorylation, phosphorylation of yxdJ; ATP + protein L-histidine => ADP + protein N-phospho-L-histidine (according to UniProt)
   modification: autophosphorylation on a His residue
   localization: cell membrane (according to UniProt)
- yxjM (BSU_38900): unknown
   product: two-component sensor kinase (NarL family)
   reaction: autophosphorylation, phosphorylation of yxjL; ATP + protein L-histidine => ADP + protein N-phospho-L-histidine (according to UniProt)
   modification: autophosphorylation on a His residue
   localization: cell membrane (according to UniProt)
- cheC (BSU_16450): motility and chemotaxis
   product: cheY-P phosphatase
   reaction: cheY-P phosphatase; controls binding of cheD to chemoreceptors in response to the levels of cheY-P [PMID 23226535]
   effectors: interaction with cheD enhances phosphatase activity towards cheY-P [PMID 17908686]
- fliY (BSU_16320): movement and chemotaxis
   product: flagellar C ring protein
   reaction: dephosphorylation of cheY-P [PMID 30455280]
   modification: phosphorylated on Arg-251 [PMID 22517742]
   localization: cell membrane (according to UniProt)
- prpC (BSU_15760): antagonist of PrkC-dependent phosphorylation
   product: protein phosphatase
   EC: 3.1.3.16
   reaction: dephosphorylation of EF-tu]]-Thr63-P [PMID 26056311]; H2O + O-phospho-L-seryl-[protein] => L-seryl-[protein] + phosphate (according to UniProt); H2O + O-phospho-L-threonyl-[protein] => L-threonyl-[protein] + phosphate (according to UniProt)
   cofactors: divalent cations such as magnesium or manganese
   effectors: inhibited by inorganic phosphate and glycero-2-phosphate [PMID 16857667]
- prpE (BSU_11630): unknown
   product: protein tyrosine phosphatase
   EC: 3.6.1.17
   reaction: H2O + P1,P4-bis(5'-adenosyl) tetraphosphate => AMP + ATP + 2 H+[PMID 12059787]; H2O + P1,P4-bis(5'-guanosyl) tetraphosphate => GMP + GTP + 2 H+ (according to UniProt)
   localization: forespore (according to Swiss-Prot)
- ptpZ (BSU_36240): protein tyrosine dephosphorylation
   product: phosphotyrosine protein phosphatase, antagonist to ptkA
   EC: 3.1.3.48
   reaction: H2O + O-phospho-L-tyrosyl-[protein] => L-tyrosyl-[protein] + phosphate (according to UniProt); dephosphorylation of ugd, tuaD and ptkA [PMID 15866923]
- rapA (BSU_12430): control of sporulation initiation
   product: response regulator aspartate phosphatase
- rapB (BSU_36690): control of sporulation initiation
   product: response regulator aspartate phosphatase
- rapC (BSU_03770): control of comA activity
   product: response regulator aspartate phosphatase
   reaction: control of comA activity [PMID 12950917]
   effectors: binding of phrC to rapC prevents it from binding comA [PMID 12950917]
- rapD (BSU_36380): control of comA-dependent gene expression
   product: response regulator aspartate phosphatase
   reaction: control of comA-dependent gene expression [PMID 17227471]
- rapE (BSU_25830): control of sporulation initiation
   product: response regulator aspartate phosphatase
- rapF (BSU_37460): control of comA activity
   product: response regulator aspartate phosphatase
   reaction: control of comA activity [PMID 15968044]
   effectors: binding of phrF to rapF results in a conformational change of rapF and prevents it from binding comA [PMID 15968044, 22215984]
- rapG (BSU_40300): control of degU activity
   product: response regulator aspartate phosphatase
   reaction: control of degU activity [PMID 12950930]
   effectors: binding of phrG to rapG prevents it from binding degU [PMID 12950930]
- rapH (BSU_06830): control of sporulation initiation and comA activity
   product: response regulator aspartate phosphatase
   reaction: binds to and thereby inhibits comA activity [PMID 17581123]; RapH dephosphorylates spo0F-P and thereby controls the phosphorelay [PMID 17581123]; in addition to dephosphorylating spo0F, RapH can antagonize sporulation by sterically blocking phosphoryl transfer to and from spo0F  [PMID 21346797]
   effectors: interaction with phrH inhibits dephosphorylation of spo0F and sequestration of comA by rapH [PMID 21908671]
- rapI (BSU_05010): control of transfer of the mobile genetic element ICEBs1
   product: response regulator aspartate phosphatase
   reaction: binds ImmR and inhibits its activity, this results in induction of the genes for the transfer of the mobile genetic element ICEBs1 [PMID 17511812]
   effectors: binding of phrI indicates that neighbour cells do already contain the genetic element ICEBs1, this results in inactivation of RapI [PMID 17511812]
- rapJ (BSU_02820): control of the phosphorelay
   product: response regulator aspartate phosphatase
   reaction: dephosphorylates spo0F-P [PMID 21346797]
   effectors: the interaction with phrC inactivates rapJ [PMID 23526881]
- rapK (BSU_18910): control of comA activity
   product: response regulator aspartate phosphatase
   reaction: control of comA activity [PMID 16816200]
   effectors: binding of phrK inhibits RapK activity [PMID 16816200]
- rsbP (BSU_34110): control of sigB activity
   product: protein serine phosphatase, energy PP2C
   EC: 3.1.3.3
   reaction: dephosphorylation of rsbV in response to red light, this results in sigB activation [PMID 19948797]; H2O + O-phospho-L(or D)-serine => L(or D)-serine + phosphate (according to UniProt)
   effectors: activity is stimulated upon interaction of the rsbP oligomer with RsbQ [PMID 21980452]
- rsbU (BSU_04700): control of SigB activity
   product: protein serine phosphatase, environmental PP2C
   EC: 3.1.3.3
   reaction: O-phospho-L(or D)-serine + H2O => L(or D)-serine + phosphate (according to UniProt)
   cofactors: Mn2+ [PMID 38405867]; Mg2+ [PMID 38405867]
- rsbX (BSU_04740): control of sigB activity
   product: protein serine phosphatase, feedback PP2C
   EC: 3.1.3.3
   reaction: dephosphorylation of rsbR-P [PMID 15466036] and rsbS-S59-P [PMID 8824586, 21362065]; H2O + O-phospho-L-(or D)serine => L-(or D)serine + phosphate (according to UniProt)
- spo0E (BSU_13640): initiation of sporulation
   product: spo0A-P phosphatase
- spoIIE (BSU_00640): control of sigF activity, required for normal formation of the asymmetric septum
   product: protein serine phosphatase, septum-associated PP2C
   EC: 3.1.3.16
   reaction: dephosphorylation of spoIIAA (according to UniProt); stabilization of ftsZ oligomers [PMID 28358838]; required for the localization of ftsA-ftsZ on the mother cell side of the invaginating sporulation septa [PMID 34018921]
   cofactors: Mn 2+ [PMID 28358838]
   effectors: degraded by ftsH, oligomerization and polar localization protect SpoIIE from degradation [PMID 26465112]
   localization: forespore face of the polar septum [PMID 25101664]; cell membrane [PMID 28358838]; at the side of asymmetric septum formation [PMID 38705388]; localizes to the polar cell division sites where it causes ftsZ to relocate from mid-cell to form polar Z-rings; forespore  [PMID 26465112]; localizes to the cell poles (via divIVA) [PMID 37790399, 26465112]; proper localization in the engulfing membrane of the foreshore and stability depend on spoIIQ [PMID 38904397, 26929302]
- yfkJ (BSU_07880): survival of stress conditions
   product: protein tyrosine phosphatase
   EC: 3.1.3.48
   reaction: H2O + O-phospho-L-tyrosyl-[protein] => L-tyrosyl-[protein] + phosphate (according to UniProt)
- yisI (BSU_10730): control of sporulation initiation
   product: spo0A-P phosphatase
- ywlE (BSU_36930): dephosphorylation of mcsB
   product: protein arginine phosphatase
   EC: 3.1.3.48
   reaction: Protein arginine phosphate + H2O => protein arginine + phosphate [PMID 22517742]
   effectors: activity is inhibited by oxidative stress [PMID 27524296]
   localization: weak oligomerization, results in inactivation of YwlE [PMID 19678837]
- acuA (BSU_29690): control of acsA and menE activity
   product: Gcn5-related N-acetyltransferase
   reaction: acetylates (and thereby inactivates) acsA on Lys-549 and menE on Lys-471 [PMID 40089509, 18487328, 19136592, 39422507]
- acuC (BSU_29710): control of acsA activity
   product: acsA deacetylase
   reaction: deacetylates (and thereby activates) acsA (together with srtN) [PMID 19136592]
- ribT (BSU_23240): acetylation of ribH
   product: ribH acetyltransferase
   reaction: acetylates ribH on K29 [PMID 35495702]
   localization: cytoplasm [PMID 35495702]
- rimI (BSU_05930): acetylation of S18 and EF-Tu
   product: protein N-acetyltransferase
   EC: 2.3.1.128
   reaction: acetylation of S18 and EF-Tu [PMID 35398352]
   localization: cytoplasm (according to Swiss-Prot)
- srtN (BSU_09650): control of acsA and menE activities
   product: NAD(+)-dependent deacetylase and lipoamidase
   reaction: H2O + N6-acetyl-L-lysyl-[protein] + NAD+ => 2-O-acetyl-ADP-D-ribose + L-lysyl-[protein] + nicotinamide (according to UniProt); deacetylates (and thereby activates) acsA (together with acuC) [PMID 19136592]; deacetylates (and thereby activates) menE [PMID 39422507]; removes lipoic acid from E2 subunits of ketoacid dehydrogenases and from the H protein of the glycine cleavage system [PMID 28900027]
   localization: cytoplasm (according to Swiss-Prot)
- ydgE (BSU_05600): unknown
   reaction: may acetylate HBsu on Lys-41 and Lys-86 [PMID 30808761]
   modification: can self-acetylate [PMID 30808761]
- yfmK (BSU_07440): acetylation of the histone-like protein HBsu, regulation of nucleoid compaction
   product: Nε-lysine acetyltransferase
   reaction: acetylation of HBsu on Lys-80, probably also on Lys-3, Lys-18, and Lys-41 [PMID 30808761]
- yjcK (BSU_11890): unknown
   EC: 2.3.1.128
   reaction: acetyl-CoA + N-terminal L-alanyl-[ribosomal protein uS5] => CoA + H+ + N-terminal Nα-acetyl-L-alanyl-[ribosomal protein uS5] (according to UniProt)
   localization: cytoplasm (Homogeneous) [PMID 16479537]
- ynaD (BSU_17520): unknown
- cheD (BSU_16460): motility and chemotaxis
   product: protein deaminase, cheC activity modulator
   EC: 3.5.1.44
   reaction: binds chemoreceptors and increases their ability to activate the kinase activity of cheA [PMID 23226535]; H2O + L-glutaminyl-[protein] => L-glutamyl-[protein] + NH4+ (according to UniProt); deaminates Gln-586, Gln-593, and Gln594 in mcpA [PMID 22931217]; deaminates Gln-609 in mcpC [PMID 22931217]
- cheR (BSU_22720): motility, chemotaxis
   product: MCPs methyltransferase
   EC: 2.1.1.80
   reaction: methylation of specific glutamate residues in the cytoplasmic domain of methyl-accepting chemotactic protein receptors (MCPRs); L-glutamyl-[protein] + S-adenosyl-L-methionine => [protein]-L-glutamate 5-O-methyl ester + S-adenosyl-L-homocysteine (according to UniProt)
- comQ (BSU_31710): regulation of quorum sensing
   product: prenyltransferase
   reaction: prenylation of comX on W-53 [PMID 22878193]
   localization: cell membrane (according to UniProt)
- epeE (BSU_40170): control of liaR-liaS activity
   product: radical SAM epimerase
   reaction: epimerization of Val-36 and Ile-44 of epeX to the D-form [PMID 28644475]
   cofactors: two 4Fe-4S clusters [PMID 28644475]; SAM [PMID 28644475]
- gsaB (BSU_08710): biosynthesis of heme, modification of efp
   product: glutamate-1-semialdehyde aminotransferase
   EC: 5.4.3.8
   reaction: (S)-4-amino-5-oxopentanoate => 5-aminolevulinate (according to UniProt)
   cofactors: pyridoxal phosphate (attached to Lys-267) (according to UniProt)
   modification: pyridoxal phosphate attached to Lys-267 (according to UniProt)
   localization: cytoplasm (according to Swiss-Prot)
- pcp (BSU_02650): removal of the N-terminal pyroglutamyl group from peptides
   product: pyrrolidone-carboxylate peptidase
   EC: 3.4.11.8
   reaction: Release of an N-terminal pyroglutamyl group from a polypeptide, the second amino acid generally not being Pro (according to UniProt)
   localization: cytoplasm (according to Swiss-Prot)
- prmC (BSU_37000): peptide release factor methylation
   product: N5-glutamine methyltransferase
   EC: 2.1.1.297
   reaction: L-glutaminyl-[peptide chain release factor] + S-adenosyl-L-methionine => H+ + N5-methyl-L-glutaminyl-[peptide chain release factor] + S-adenosyl-L-homocysteine (according to UniProt)
- sunS (BSU_21450): biosynthesis of the antimicrobial peptide sublancin
   product: sublancin S-glycosyltransferase
   reaction: selectively modifies Cys22 in a 56-amino acid peptide substrate sunA and can accept a variety of NDP-sugars [PMID 21196935]
- trxA (BSU_28500): protection of proteins against oxidative damage
   product: thioredoxin
   reaction: cleavage of CoA moieties from modified proteins [PMID 37107313]
   localization: cytoplasm [PMID 17501922]
   essential: yes
- yaaO (BSU_00270): control of efp modification
   product: putative arginine decarboxylase
   EC: 4.1.1.19
   reaction: the protein was reported to be involved in norspermidine production and biofilm disassembly [PMID 22541437]; however, this is not the case [PMID 24529384] and the original paper has been retracted
   cofactors: PLP (according to UniProt)
- yfkA (BSU_07955): control of efp modification
   product: putative Fe-S oxidoreductase
   cofactors: Fe-S cluster [PMID 29292548]
- ymfI (BSU_16870): modification of efp
   product: efp-5 aminopentanone reductase
   reaction: reduction of efp-5 aminopentanone to efp-5 aminopentanol [PMID 28787546]
   cofactors: NADPH [PMID 28787546]
- ynbB (BSU_17440): modification of efp
   product: putative C-S lyase
   cofactors: PLP (according to UniProt)
- yqeT (BSU_25450): unknown
   localization: cytoplasm (according to Swiss-Prot)
- ytpP (BSU_29840): cleavage of CoA moieties from modified proteins
   product: protein deCoAlase
   reaction: cleavage of CoA moieties from modified proteins [PMID 37107313]
- ywlG (BSU_36910): control of efp modification
